DEDD2
Organism: Homo sapiens
Identifier: Q8WXF8
Protein name: DNA-binding death effector domain-containing protein 2

Regulation collected from pathway and interaction resources:
Binding partners, no direction known: CASP10 [HPRD, InnateDB; PMID 12527898]; CASP8 [HINT, HPRD, InnateDB; PMID 11965497, 12527898]; CFLAR [HINT, HPRD; PMID 11741985, 11965497]; DEDD [DeathDomain, HINT, HPRD, InnateDB; PMID 11965497, 12527898]; DEDD2 [HINT, HPRD, InnateDB; PMID 11965497, 12527898, 11741985]

Intercellular roles and location: intracellular